Regulon: SCO3063 regulon
Organism: Streptomyces coelicolor A3(2)
Source: Abasy Atlas

Activated targets (15):
- SCO2833: strong evidence
- SCO2718: weak evidence
- cyc2 (SCO6073): weak evidence
- SCO6685, two-component system response regulator: weak evidence
- SCO2014: strong evidence
- glgB2 (SCO7332): weak evidence
- SCO4947: weak evidence
- SCO6180, transferase: weak evidence
- SCO7688: weak evidence
- SCO1147: strong evidence
- SCO5314, whiE protein VII: weak evidence
- actII-4 (SCO5085), actinorhodin cluster activator protein: strong evidence
- ureA (SCO1236): weak evidence
- SCO3139: strong evidence
- SCO2784, aceytltranferase: weak evidence

Repressed targets (6):
- SCO3063: weak evidence
- SCO4883: strong evidence
- SCO6280, regulatory protein: strong evidence
- SCO5393: strong evidence
- SCO6222: strong evidence
- SCO6748: strong evidence

Targets with no stated sign (8):
- SCO6198: strong evidence
- SCO6706: strong evidence
- SCO6705: strong evidence
- SCO7336: strong evidence
- SCO0072: strong evidence
- SCO2026, glutamate synthase large subunit: strong evidence
- SCO1753: strong evidence
- SCO7337: strong evidence
